Text mining of the figure suggests these Homo sapiens genes: GDF10, DKK1, BMP4, TGFBR3, CXCL16, CX3CL1, IGF2, MMP2, MMP9, CXCR4, CXCR2, GREM1, LOX, LOXL2, IGF1, HGF

Caption: The ratio of p38 signaling to ERK determines whether cancer cells enter a dormant state or undergo proliferation. Various CAF-secreted factors can induce cancer cells to enter a dormant state, which is characterized by cell cycle arrest through upregulation of p21, as well as increased autophagy and inhibition of Wnt signaling. On the other hand, CAFs can secrete factors to promote the awakening of dormant cancer cells by restoring the cell cycle and promoting the Wnt signaling pathway. In addition, CAFs can promote the escape of dormant cancer cells through the synthesis and remodeling of the ECM. These processes promote cytoskeletal reorganization, β1 and α5β1 integrin signaling, stromal stiffness, and the adhesion of tumor cells to the ECM, ultimately leading to dormant cell escape. Some CAF-secreted factors, such as IL-6 and IGF-2, play a dual role.
Paper: Reciprocal Regulation of Cancer-Associated Fibroblasts and Tumor Microenvironment in Gastrointestinal Cancer: Implications for Cancer Dormancy. Shih-Hsuan Cheng, et al. Cancers (Basel). 2023 May;15(9). PMC10177044, F2
Pathway figure: Ratio of p38 signaling to ERK determines whether cancer cells enter a dormant state or undergo proliferation
